Pathway: 1,6-anhydro-N-acetylmuramate degradation
Organism: Legionella pneumophila subsp. pneumophila (strain Philadelphia 1 / ATCC 33152 / DSM 7513)

Class: Amino-sugar metabolism

Member: Anhydro-N-acetylmuramic acid kinase, gene anmK (lpg1403), UniProt Q5ZVN7, EC 2.7.1.170
  1,6-anhydro-N-acetyl-beta-muramate + ATP + H2O = N-acetyl-D-muramate 6-phosphate + ADP + H(+) [RHEA:24952]
  Function: Catalyzes the specific phosphorylation of 1,6-anhydro-N-acetylmuramic acid (anhMurNAc) with the simultaneous cleavage of the 1,6-anhydro ring, generating MurNAc-6-P. Is required for the utilization of anhMurNAc either imported from the medium or derived from its own cell wall murein, and thus plays a role in cell wall recycling.
  Evidence for the pathway: by sequence model
